Pathway: AMP biosynthesis via de novo pathway
Organism: Bacteroides fragilis (strain YCH46)

Class: Purine metabolism

Sub-pathway: AMP from IMP
Step 1 of 2: Adenylosuccinate synthetase, gene purA (BF3421), UniProt Q64QR7, EC 6.3.4.4
  IMP + L-aspartate + GTP = N(6)-(1,2-dicarboxyethyl)-AMP + GDP + phosphate + 2 H(+) [RHEA:15753]
  Cofactors: Mg(2+)
  Location: Cytoplasm
  Function: Plays an important role in the de novo pathway of purine nucleotide biosynthesis. Catalyzes the first committed step in the biosynthesis of AMP from IMP.
  Evidence for the pathway: by sequence model
